Organism: Homo sapiens

Receptors in cell-cell communication lists:
PLD1 (Phospholipase D1): listed by CellTalkDB, LIANA consensus; PMID 30944160
SMAP1 (Stromal membrane-associated protein 1): listed by CellTalkDB, LIANA consensus; PMID 15659652

Ligand: ARF6
Protein name: ADP-ribosylation factor 6